NEK11 (NIMA (never in mitosis gene a)- related kinase 11)
Signalling relations curated in SPIKE. Organism: Homo sapiens.

Upstream: NEK2 activates (+) NEK11 by phosphorylation [Noguchi 2004, PMID 15161910]
Downstream: NEK11 inhibits (-) CDC25A by phosphorylation [Piao 2011, PMID 21252624] [Busino 2004, PMID 15021892] [Melixetian 2009, PMID 19734889]
Interacts with: NEK2 (Y2H) [PMID 17145710]